MNXR141772: reaction in the MetaNetX namespace

Reaction: L-valine (MNXM199) + ganciclovir (MNXM54358) = valganciclovir (MNXM732703) + H2O (WATER)
Mass and charge balanced.
Compounds:
- L-valine (MNXM199; chebi:57762), C5H11NO2, charge 0, SMILES CC(C)[C@H]([NH3+])C(=O)[O-]
- ganciclovir (MNXM54358; chebi:465284), C9H13N5O4, charge 0, SMILES NC1=NC2=C(N=CN2COC(CO)CO)C(=O)N1
- valganciclovir (MNXM732703; chebi:63635), C14H22N6O5, charge 0, SMILES CC(C)[C@H](N)C(=O)OCC(CO)OCN1C=NC2=C1NC(N)=NC2=O
- H2O (WATER; mnx:WATER), H2O, charge 0, SMILES [H]O[H]
EC numbers: 3.1.1

The same reaction in each source database:
- SABIO-RK 8018: H2O + Valganciclovir = L-Valine + Ganciclovir
